ilimaquinone
organism not stated, Comparative Toxicogenomics Database, MeSH C467077

Ilimaquinone results in increased susceptibility to protein:
- TNFSF10 (PMID 24930757)

Effects on cell and tissue processes:
- ilimaquinone promotes the reaction [TNFSF10 protein results in increased apoptotic DNA fragmentation], in HCT116 Cells (PMID 24930757)
- ilimaquinone promotes the reaction [TNFSF10 protein results in decreased cell population proliferation], in HCT116 Cells (PMID 24930757)
- [ilimaquinone results in increased susceptibility to TNFSF10 protein] which results in decreased cell population proliferation, in HT29 Cells (PMID 24930757)
